Curated chemical-gene interactions, Comparative Toxicogenomics Database
Organism: Rattus norvegicus

Effects on cell and tissue processes:
- the compound inhibits the reaction [Glucose results in decreased apoptotic process], in Cerebral Arteries, Muscle, Smooth, Vascular, Cells, Cultured (PMID 21413024)
- the compound inhibits the reaction [Phenylephrine results in increased vasoconstriction], in Thoracic Arteries (PMID 30244120)
- the compound inhibits the reaction [Norepinephrine results in increased vein smooth muscle contraction], in Portal Vein (PMID 23296904)
- the compound results in decreased vein smooth muscle contraction, in Portal Vein (PMID 23296904)

Compound: NS 1619 (MeSH C086491)
